polybrominated biphenyls and diphenyl ethers biosynthesis

9 reactions in ModelSEED biochemistry, ordered through shared intermediates.

1. unnamed reaction (rxn41792): O2 + 2 H+ + 2 2,4-Dibromophenol + 2 Reduced-ferredoxins <=> 2 H2O + 2 Oxidized-ferredoxins + 3,3',5,5'-tetrabromo-2,2'-biphenyldiol. EC 1.14.19.M18
2. unnamed reaction (rxn41934): O2 + 2 H+ + 2,4-Dibromophenol + 2 Reduced-ferredoxins + 2,3,4-tribromo-1H-pyrrole <=> 2 H2O + 2 Oxidized-ferredoxins + pentabromopseudilin
3. unnamed reaction (rxn41884): pentabromopseudilin <=> H+ + HBr + 2,3,5,7-tetrabromobenzofuro[3,2-b]pyrrole
4. unnamed reaction (rxn43272): O2 + 5 H+ + 2 2,4,6-Tribromophenol + 4 Reduced-ferredoxins <=> 2 H2O + HBr + 4 Oxidized-ferredoxins + 2,6-dibromo-4-(2,4,6-tribromophenoxy)phenol
5. unnamed reaction (rxn44221): O2 + 2 H+ + 2 Reduced-ferredoxins + 2 2,3,4-tribromo-1H-pyrrole <=> 2 H2O + 2 Oxidized-ferredoxins + hexabromo-2,2'-bipyrrole
6. unnamed reaction (rxn44293): O2 + H+ + 2 2,4-Dibromophenol + 2 Reduced-ferredoxins <=> 2 H2O + 2 Oxidized-ferredoxins + 2'-OH-BDE68
7. unnamed reaction (rxn44442): O2 + 3 H+ + 2 2,4-Dibromophenol + 4 Reduced-ferredoxins <=> 2 H2O + HBr + 4 Oxidized-ferredoxins + 2-bromo-4-(2,4-dibromophenoxy)phenol
8. unnamed reaction (rxn45419): O2 + 2 H+ + 2 2,4-Dibromophenol + 2 Reduced-ferredoxins <=> 2 H2O + 2 Oxidized-ferredoxins + 2,6-dibromo-4-(2,4-dibromophenoxy)phenol
9. unnamed reaction (rxn46709): O2 + 3 H+ + 2 2,4-Dibromophenol + 4 Reduced-ferredoxins <=> 2 H2O + HBr + 4 Oxidized-ferredoxins + 4',4,6-tribromo-2,2-biphenol

Classes: Halogenated Aromatic Compound Biosynthesis; Aromatic Compound Biosynthesis

Contained in: superpathway of polybrominated aromatic compound biosynthesis